Pathway figure: Lung microbiota coordinates AM and GD T cell activation against K
Paper: Lung dysbiosis disrupts an FFAR2-mediated innate immune circuit against Klebsiella pneumoniae. Ting-Chieh Huang, et al. Theranostics. 2026;16(10). PMC13080659, F9
Candidate Homo sapiens genes, from OCR of the figure and alias matching: CAMP

Caption: Lung microbiota coordinates AM and γδ T cell activation against K. pneumoniae via SCFA-FFAR2 axis. Regulatory mechanism of SCFA-FFAR2 signaling in AMs. Lung microbiota-derived SCFAs, particularly acetate, orchestrate AM and γδ T cell activation to enhance host defense against K. pneumoniae lung infection. Acetate engages FFAR2 on AMs to activate the PKA-NF-κB signaling pathway, enhancing NF-κB phosphorylation, pro-IL-1β production, and inflammasome activation, which together increase IL-1β secretion and amplify downstream immune responses. This cascade subsequently promotes IL-17A production from γδ T cells, thereby driving neutrophil-mediated defense and preserving epithelial barrier integrity to protect against infection. In contrast, vancomycin-induced lung dysbiosis lowers pulmonary SCFA levels, thereby dampening this immune network and impairing resistance to K. pneumoniae infection
